cocaine biosynthesis

Organisms with evidence: Erythroxylum coca
Source: PlantCyc 17.0

Reactions in order:
1. 1-methylpyrrolinium + acetyl-CoA => 1-methylpyrrolidine-2-acetyl-CoA (RXN-9195)
   no enzyme is linked to this step in the database
2. 1-methylpyrrolidine-2-acetyl-CoA + acetyl-CoA => 4-(1-methyl-2-pyrrolidinyl)-3-oxobutanoyl-CoA + coenzyme A (RXN-9196)
   no enzyme is linked to this step in the database
3. 4-(1-methyl-2-pyrrolidinyl)-3-oxobutanoyl-CoA => coenzyme A + 4-(1-methyl-2-pyrrolidinyl)-3-oxobutanoate methyl ester (RXN-9197)
   no enzyme is linked to this step in the database
4. H+ + 1-methylpyrrolinium + acetonedicarboxylate => 4-(1-methyl-2-pyrrolidinyl)-3-oxobutanoate + CO2 (RXN-9202)
   no enzyme is linked to this step in the database
5. 4-(1-methyl-2-pyrrolidinyl)-3-oxobutanoate + a methylated methyl acceptor + H+ => a demethylated methyl acceptor + 4-(1-methyl-2-pyrrolidinyl)-3-oxobutanoate methyl ester (RXN-9203)
   no enzyme is linked to this step in the database
6. 4-(1-methyl-2-pyrrolidinyl)-3-oxobutanoate methyl ester => 4-(1-methyl-5-hydroxy-2-pyrrolidinyl)-3-oxobutanoate methyl ester (RXN-9198)
   no enzyme is linked to this step in the database
   follows step 3
7. 4-(1-methyl-5-hydroxy-2-pyrrolidinyl)-3-oxobutanoate methyl ester => H+ + methyl ecgonone + H2O (RXN-9199)
   no enzyme is linked to this step in the database
8. methyl ecgonone + NADPH + H+ <=> ecgonine methyl ester + NADP+ (EC 1.1.1.334; RXN-13587)
   no enzyme is linked to this step in the database
9. ecgonine methyl ester + benzoyl-CoA => cocaine + coenzyme A (RXN-9201)
   no enzyme is linked to this step in the database

Identifier: PWY-5843
Pathway class: Tropane Alkaloid Biosynthesis
Linked pathways: 1-methylpyrrolinium -> 1-methylpyrrolinium biosynthesis
Expected taxonomic range: Erythroxylaceae
References: PMID 2236285, 8835455, 11699882

Summary:
Cocaine is a rare alkaloid restricted to Erythroxylum. The coca plant (Erythroxylum coca) is the most prominent source of cocaine. Pure cocaine was first used in the 1880s in eye, nose, and throat surgeries as a local anesthetic and for its ability to constrict blood vessels and limit bleeding. However, many of its therapeutic applications are now replaced by safer drugs. Cocaine is the most powerful addictive stimulant of the nervous system. It is used world wide as an illegal drug. The cocaine biosynthesis pathway is hypothesized, partly based on feeding experiments with precursors N-methyl-delta1-pyrrolinium cation, 4-(1-methyl-2-pyrrolidinyl)-3-oxobutanoate, 2-carbomethoxy-3-tropinone and benzoate[PMID 2236285]. The conversion of the precursor N-methyl-delta1-pyrrolinium cation to the beta-keto ester 4-(1-methyl-2-pyrrolidinyl)-3-oxobutanoyl-CoA is still unclear. It may proceed via two sequential additions of acetyl-CoA. However, labeled 1-methylpyrrolidine-2-acetate fed to the whole coca plant did not get incorporated to cocaine[PMID 8835455]. Alternatively, it was proposed that acetonedicarboxylate might be a potential donor for the beta-keto ester backbone[PMID 11699882]. This waits for direct evidence for the coca plant. Next, the conversion of the beta-keto ester to the tropinone is not clear either. It is hypothesized to proceed via oxidation (hydroxylation) of the pyrrolidine ring, which will then form an iminium cation by elimination of hydroxide. A Mannich reaction then yields the tropinone. Also note that the interchange of the beta-keto thio ester with the corresponding methyl ester may occur in a later step in the pathway. The depiction here is arbitrary.
